EC 1.1.1.268: 2-(R)-hydroxypropyl-CoM dehydrogenase

Other names: 2-(2-(R)-hydroxypropylthio)ethanesulfonate dehydrogenase
Class: Oxidoreductases (EC 1.-.-.-) > Acting on the CH-OH group of donors (EC 1.1.-.-) > With NAD(+) or NADP(+) as acceptor (EC 1.1.1.-)
Reaction catalysed:
- (R)-2-hydroxypropyl-coenzyme M + NAD(+) = 2-oxopropyl-coenzyme M + NADH + H(+)
Rhea reactions: (R)-2-hydroxypropyl-coenzyme M + NAD(+) = 2-oxopropyl-coenzyme M + NADH + H(+) (RHEA:13249)
Comments:
- Highly specific for (R)-2-hydroxyalkyl thioethers of CoM, in contrast to EC 1.1.1.269, which is highly specific for the (S)-enantiomer.
- Forms component III of a four-component enzyme system (comprising EC 4.4.1.23 (component I), EC 1.8.1.5 (component II), EC 1.1.1.268 (component III) and EC 1.1.1.269 (component IV)) that is involved in epoxyalkane carboxylation in Xanthobacter sp. strain Py2.
Pathways recorded on its proteins:
- Alkene metabolism; propylene degradation (1)

Swiss-Prot proteins (1 in 1 organisms):
- Xanthobacter versatilis: xecD1 (Q56840)
